Pathway figure: Biosynthesis and metabolic activation of the estrogens E1 and E2
Paper: Urinary biomarkers suggest that estrogen-DNA adducts may play a role in the aetiology of non-Hodgkin lymphoma. Nilesh W. Gaikwad, et al. Biomarkers. ;14(7):502-512. PMC4423407, F2
Text mining of the figure suggests these Mus musculus genes: oh, Comt, Och

Caption: Biosynthesis and metabolic activation of the estrogens E1 and E2. Metabolic activation of E1 and E2 leads to 2- and 4-catechol derivatives, which further oxidize to yield the corresponding reactive quinones. The quinones react with DNA to form depurinating DNA adducts. In the deactivation pathway, which operates in parallel, the catechol derivatives are methylated to form methoxy catechol estrogens; in addition, the quinones are reduced by quinone reductase, as well as conjugated with GSH, and, thus, are rendered harmless. The shift in the apparent balance between these activating and deactivating pathways towards formation of depurinating DNA adducts could lead to the initiation of non-Hodgkin lymphoma.
